Automatic matches of the figure's words to Homo sapiens gene names (unchecked): IGHE, PCLAF, SPACA9, SPG21, LATS1, LATS2, MST1, STK4, STK3, TF

Caption: Diagram of the possible mechanisms between Hippo signaling pathway and macrophages of lung.
Paper: Transcriptomic Analysis Reveals a Link Between Hippo Signaling Pathway and Macrophages in Lungs of Mice with OVA-Induced Allergic Asthma. Huan Xiao, et al. J Inflamm Res. 2022;15:423-437. PMC8784274, F7
Pathway figure: Transcriptomic Analysis Reveals a Link Between Hippo Signaling Pathway and Macrophages in Lungs of Mice with OVA-Induced Allergic Asthma
